Pathway figure: Target genes in the mTOR signaling pathway
Paper: Differentially Expressed Circular RNA Profile in an Intracranial Aneurysm Group Compared with a Healthy Control Group. Yonggang Ma, et al. Dis Markers. 2021;2021:8889569. PMC7864737, F4
Text mining of the figure suggests these Homo sapiens genes: MTOR, FLCN, RHEB, EIF4E, DEPTOR, PTEN

Caption: Target genes in the mTOR signaling pathway. mTOR: mammalian target of rapamycin.
